# Palmitoyl-protein thioesterase (Palmitoyl-protein thioesterase 1, PPT1, UniProt P50897)

Organism: Homo sapiens
EC: 3.1.2.22

## Function
Removes thioester-linked fatty acyl groups such as palmitate from modified cysteine residues in proteins or peptides during lysosomal degradation. Prefers acyl chain lengths of 14 to 18 carbons.

## Reactions catalysed
Palmityl-CoA + Water => Palmitic acid + Coenzyme A